N4x-N4y:*-C1y:C8x+C8y-C8x+C8y
KEGG reaction class RC00063 (atom-type changes at the reaction centre, the different atoms and the matched atoms)

[Substrate-product pairs]
* 7-Cyano-7-carbaguanine / 7-Cyano-7-deazaguanosine-5'-monophosphate
* ATP / Adenine
* 5-Amino-4-imidazolecarboxyamide / 1-(5'-Phosphoribosyl)-5-amino-4-imidazolecarboxamide
* Uracil / Uridine
* Adenine / 6-Amino-6-deoxyfutalosine
* Adenine / Adenosine
* CMP / Cytosine
* Hypoxanthine / Inosine
* 5-FU / 5-Fluorouridine monophosphate
* 5-FU / 5-Fluorodeoxyuridine
* 1-Methyladenine / 1-Methyladenosine
* Dimethylbenzimidazole / N1-(5-Phospho-alpha-D-ribosyl)-5,6-dimethylbenzimidazole
* Adenine / Deoxyadenosine
* UMP / Uracil
* Hypoxanthine / 5'-S-Methyl-5'-thioinosine
* IMP / Hypoxanthine
* Thioguanine / 6-Thioguanosine monophosphate
* Dihydrozeatin / Dihydrozeatin riboside
* Guanine / tRNA guanine
* 7-Aminomethyl-7-carbaguanine / tRNA 7-aminomethyl-7-carbaguanine
* N6-Alkylaminopurine / N6-Alkylaminopurine-9-beta-D-glucoside
* cis-Zeatin / cis-Zeatin riboside
* Cytosine / Cytidine
* Queuine / tRNA queuine
* Guanine / Guanosine
* Hypoxanthine / Deoxyinosine
* Guanine / Deoxyguanosine
* AMP / Adenine
* S-Adenosyl-L-homocysteine / Adenine
* GMP / Guanine
* Thymine / dTMP
* 5-FU / 5-Fluorouridine
* Peptide diphthamide / Peptide N-(ADP-D-ribosyl)diphthamide
* 5-FU / Tegafur
* N6-(Delta2-Isopentenyl)-adenine / Isopentenyl adenosine
* 5-FU / 5'-Deoxy-5-fluorouridine
* Adenine / 5'-Methylthioadenosine
* Uracil / Deoxyuridine
* Hypoxanthine / Futalosine
* Thymine / Thymidine
* Zeatin / trans-Zeatin riboside

[Reactions]
* 7-Cyano-7-carbaguanine + 5-Phospho-alpha-D-ribose 1-diphosphate <=> 7-Cyano-7-deazaguanosine-5'-monophosphate + Diphosphate (R13809)
* ATP + Dephospho-CoA <=> 2'-(5-Triphosphoribosyl)-3'-dephospho-CoA + Adenine (R09675)
* 1-(5'-Phosphoribosyl)-5-amino-4-imidazolecarboxamide + Diphosphate <=> 5-Amino-4-imidazolecarboxyamide + 5-Phospho-alpha-D-ribose 1-diphosphate (R04378)
* Uridine + H2O <=> Uracil + D-Ribose (R01080)
* 6-Amino-6-deoxyfutalosine + H2O <=> Dehypoxanthine futalosine + Adenine (R10668)
* Adenosine + H2O <=> Adenine + D-Ribose (R01245)
* CMP + H2O <=> Cytosine + D-Ribose 5-phosphate (R00510)
* Inosine + H2O <=> Hypoxanthine + D-Ribose (R01770)
* 5-FU + 5-Phospho-alpha-D-ribose 1-diphosphate <=> 5-Fluorouridine monophosphate + Diphosphate (R08231)
* 5-FU + 2-Deoxy-D-ribose 1-phosphate <=> 5-Fluorodeoxyuridine + Orthophosphate (R08230)
* 1-Methyladenosine + H2O <=> 1-Methyladenine + D-Ribose (R03885)
* Nicotinate D-ribonucleotide + Dimethylbenzimidazole <=> Nicotinate + N1-(5-Phospho-alpha-D-ribosyl)-5,6-dimethylbenzimidazole + H+ (R04148)
* Deoxyadenosine + Orthophosphate <=> Adenine + 2-Deoxy-D-ribose 1-phosphate (R02557)
* UMP + Diphosphate <=> Uracil + 5-Phospho-alpha-D-ribose 1-diphosphate (R00966)
* 5'-S-Methyl-5'-thioinosine + Orthophosphate <=> Hypoxanthine + S-Methyl-5-thio-D-ribose 1-phosphate (R09668)
* IMP + H2O <=> Hypoxanthine + D-Ribose 5-phosphate (R01128)
* Thioguanine + 5-Phospho-alpha-D-ribose 1-diphosphate <=> 6-Thioguanosine monophosphate + Diphosphate (R08245)
* ATP + Methylphosphonate <=> alpha-D-Ribose 1-methylphosphonate 5-triphosphate + Adenine (R10185)
* Dihydrozeatin riboside + H2O <=> Dihydrozeatin + D-Ribose (R08074)
* tRNA guanine + 7-Aminomethyl-7-carbaguanine <=> tRNA 7-aminomethyl-7-carbaguanine + Guanine (R10209)
* UDP-glucose + N6-Alkylaminopurine <=> UDP + N6-Alkylaminopurine-9-beta-D-glucoside (R08369)
* cis-Zeatin riboside + H2O <=> cis-Zeatin + D-Ribose (R08080)
* Cytidine + H2O <=> Cytosine + D-Ribose (R02137)
* tRNA guanine + Queuine <=> tRNA queuine + Guanine (R03789)
* Guanosine + Orthophosphate <=> Guanine + alpha-D-Ribose 1-phosphate (R02147)
* Deoxyinosine + Orthophosphate <=> Hypoxanthine + 2-Deoxy-D-ribose 1-phosphate (R02748)
* Deoxyguanosine + Orthophosphate <=> Guanine + 2-Deoxy-D-ribose 1-phosphate (R01969)
* AMP + Diphosphate <=> Adenine + 5-Phospho-alpha-D-ribose 1-diphosphate (R00190)
* Uridine + Orthophosphate <=> Uracil + alpha-D-Ribose 1-phosphate (R01876)
* S-Adenosyl-L-homocysteine + H2O <=> S-Ribosyl-L-homocysteine + Adenine (R00194)
* GMP + Diphosphate <=> Guanine + 5-Phospho-alpha-D-ribose 1-diphosphate (R01229)
* dTMP + H2O <=> Thymine + 2-Deoxy-D-ribose 1-phosphate (R12956)
* 5-FU + alpha-D-Ribose 1-phosphate <=> 5-Fluorouridine + Orthophosphate (R08229)
* NAD+ + Peptide diphthamide <=> Nicotinamide + Peptide N-(ADP-D-ribosyl)diphthamide (R04074)
* CMP + Orthophosphate <=> Cytosine + D-Ribose 1,5-bisphosphate (R10837)
* Tegafur + [Reduced NADPH---hemoprotein reductase] + Oxygen <=> 5-FU + Succinic aldehyde + [Oxidized NADPH---hemoprotein reductase] + H2O (R08225)
* Isopentenyl adenosine + H2O <=> N6-(Delta2-Isopentenyl)-adenine + D-Ribose (R08072)
* UMP + H2O <=> Uracil + D-Ribose 5-phosphate (R12955)
* AMP + H2O <=> Adenine + D-Ribose 5-phosphate (R00182)
* Inosine + Orthophosphate <=> Hypoxanthine + alpha-D-Ribose 1-phosphate (R01863)
* UMP + Orthophosphate <=> Uracil + D-Ribose 1,5-bisphosphate (R10838)
* Adenosine + Orthophosphate <=> Adenine + alpha-D-Ribose 1-phosphate (R01561)
* AMP + Orthophosphate <=> Adenine + D-Ribose 1,5-bisphosphate (R10836)
* Guanosine + H2O <=> Guanine + D-Ribose (R01677)
* Cytidine + Orthophosphate <=> Cytosine + alpha-D-Ribose 1-phosphate (R02296)
* 5'-Deoxy-5-fluorouridine + Orthophosphate <=> 5-FU + 5-Deoxyribose-1-phosphate (R08222)
* 5'-Methylthioadenosine + H2O <=> Adenine + 5-Methylthio-D-ribose (R01401)
* Deoxyuridine + 2-Oxoglutarate + Oxygen <=> Deoxyribonolactone + Uracil + Succinate + CO2 (R02486)
* Futalosine + H2O <=> Dehypoxanthine futalosine + Hypoxanthine (R08587)
* 5'-Methylthioadenosine + Orthophosphate <=> Adenine + S-Methyl-5-thio-D-ribose 1-phosphate (R01402)
* Thymidine + Base <=> Deoxynucleoside + Thymine (R02806)
* Deoxyuridine + Orthophosphate <=> Uracil + 2-Deoxy-D-ribose 1-phosphate (R02484)
* Thymidine + Orthophosphate <=> Thymine + 2-Deoxy-D-ribose 1-phosphate (R01570)
* IMP + Diphosphate <=> Hypoxanthine + 5-Phospho-alpha-D-ribose 1-diphosphate (R01132)
* trans-Zeatin riboside + H2O <=> Zeatin + D-Ribose (R08073)

[Pathways]
* Purine metabolism (rn00230)
* Pyrimidine metabolism (rn00240)
* Porphyrin metabolism (rn00860)
* Zeatin biosynthesis (rn00908)
* Drug metabolism - other enzymes (rn00983)
* Metabolic pathways (rn01100)
* Biosynthesis of secondary metabolites (rn01110)
* Nucleotide metabolism (rn01232)
* Biosynthesis of cofactors (rn01240)

[Orthologs]
* pyrimidine-nucleoside phosphorylase [EC:2.4.2.2] (K00756)
* uridine phosphorylase [EC:2.4.2.3] (K00757)
* thymidine phosphorylase [EC:2.4.2.4] (K00758)
* adenine phosphoribosyltransferase [EC:2.4.2.7] (K00759)
* hypoxanthine phosphoribosyltransferase [EC:2.4.2.8] (K00760)
* uracil phosphoribosyltransferase [EC:2.4.2.9] (K00761)
* nicotinate-nucleotide--dimethylbenzimidazole phosphoribosyltransferase [EC:2.4.2.21] (K00768)
* xanthine phosphoribosyltransferase [EC:2.4.2.22] (K00769)
* 5'-methylthioadenosine phosphorylase [EC:2.4.2.28] (K00772)
* queuine tRNA-ribosyltransferase [EC:2.4.2.29] (K00773)
* queuine tRNA-ribosyltransferase catalytic subunit [EC:2.4.2.64] (K00777)
* purine nucleosidase [EC:3.2.2.1] (K01239)
* uridine nucleosidase [EC:3.2.2.3] (K01240)
* AMP nucleosidase [EC:3.2.2.4] (K01241)
* adenosylhomocysteine nucleosidase [EC:3.2.2.9] (K01243)
* 5'-methylthioadenosine nucleosidase [EC:3.2.2.16] (K01244)
* pyrimidine-specific ribonucleoside hydrolase [EC:3.2.2.-] (K01250)
* pyrimidine operon attenuation protein / uracil phosphoribosyltransferase [EC:2.4.2.9] (K02825)
* purine-nucleoside phosphorylase [EC:2.4.2.1] (K03783)
* purine-nucleoside phosphorylase [EC:2.4.2.1] (K03784)
* xanthine phosphoribosyltransferase [EC:2.4.2.22] (K03816)
* alpha-D-ribose 1-methylphosphonate 5-triphosphate synthase subunit PhnL [EC:2.7.8.37] (K05780)
* purine-nucleoside/S-methyl-5'-thioadenosine phosphorylase / adenosine deaminase [EC:2.4.2.1 2.4.2.28 3.5.4.4] (K05810)
* triphosphoribosyl-dephospho-CoA synthase [EC:2.4.2.52] (K05966)
* alpha-D-ribose 1-methylphosphonate 5-triphosphate synthase subunit PhnI [EC:2.7.8.37] (K06164)
* alpha-D-ribose 1-methylphosphonate 5-triphosphate synthase subunit PhnH [EC:2.7.8.37] (K06165)
* alpha-D-ribose 1-methylphosphonate 5-triphosphate synthase subunit PhnG [EC:2.7.8.37] (K06166)
* pyrimidine/purine-5'-nucleotide nucleosidase [EC:3.2.2.10 3.2.2.-] (K06966)
* purine/pyrimidine-nucleoside phosphorylase [EC:2.4.2.1 2.4.2.2] (K09913)
* ribosylpyrimidine nucleosidase [EC:3.2.2.8] (K10213)
* futalosine hydrolase [EC:3.2.2.26] (K11783)
* non-specific riboncleoside hydrolase [EC:3.2.2.-] (K12700)
* uridine monophosphate synthetase [EC:2.4.2.10 4.1.1.23] (K13421)
* holo-ACP synthase / triphosphoribosyl-dephospho-CoA synthase [EC:2.7.7.61 2.4.2.52] (K13927)
* triphosphoribosyl-dephospho-CoA synthase [EC:2.4.2.52] (K13930)
* bifunctional protein TilS/HprT [EC:6.3.4.19 2.4.2.8] (K15780)
* cytochrome P450 family 2 subfamily A6 [EC:1.14.14.-] (K17683)
* adenosylhomocysteine/aminodeoxyfutalosine nucleosidase [EC:3.2.2.9 3.2.2.30] (K18284)
* AMP phosphorylase [EC:2.4.2.57] (K18931)
* 5'-methylthioinosine phosphorylase [EC:2.4.2.44] (K19696)
* hypoxanthine phosphoribosyltransferase [EC:2.4.2.8] (K19836)
* inosine/uridine nucleosidase [EC:3.2.2.2 3.2.2.3] (K25589)
* guanosine phosphorylase [EC:2.4.2.15] (K26211)
* guanosine phosphorylase [EC:2.4.2.15] (K26212)
